Pathway: L-arabinose degradation via L-ribulose
Organism: Bifidobacterium animalis subsp. lactis (strain AD011)

Class: Carbohydrate degradation

Sub-pathway: D-xylulose 5-phosphate from L-arabinose (bacterial route)
Step 1 of 3: L-arabinose isomerase, gene araA (BLA_0058), UniProt B8DV60, EC 5.3.1.4
  beta-L-arabinopyranose = L-ribulose [RHEA:14821]
  Cofactors: Mn(2+)
  Evidence for the pathway: by sequence model
